Organism: Homo sapiens
Assembly: Homodimer

Components:
PANK2 (Pantothenate kinase 2, mitochondrial, UniProt Q9BZ23-1), 2 copies

Disease: Neurodegeneration with brain iron accumulation 1 (NBIA1)[MIM:234200]: Autosomal recessive neurodegenerative disorder associated with iron accumulation in the brain, primarily in the basal ganglia. Clinical manifestations include progressive muscle spasticity, hyperreflexia, muscle rigidity, dystonia, dysarthria, and intellectual deterioration which progresses to severe dementia over several years. It is clinically classified into classic, atypical, and intermediate phenotypes. Classic forms present with onset in first decade, rapid progression, loss of independent ambulation within 15 years. Atypical forms have onset in second decade, slow progression, maintenance of independent ambulation up to 40 years later. Intermediate forms manifest onset in first decade with slow progression or onset in second decade with rapid progression. Patients with early onset tend to also develop pigmentary retinopathy, whereas those with later onset tend to also have speech disorders and psychiatric features. All patients have the 'eye of the tiger' sign on brain MRI.
EC: 2.7.1.33
Rhea reactions: RHEA:16373
Evidence: physical interaction evidence used in manual assertion (ECO:0000353); wwpdb:5E26
References: PMID 15659606, PMID 16272150, PMID 35204826, PMID 23634310, PMID 30221726

Complex: Mitochondrial Pantothenate kinase 2 complex
Complex Portal accession: CPX-26669
Also called: Mitochondrial PANK2 complex

Critical regulator of intracellular levels of coenzyme A (CoA). Mitochondrial complex that catalyzes the first and rate-limiting step in CoA biosynthesis by phosphorylating pantothenate to produce 4′-phosphopantothenate. The biosynthesis of CoA from pantothenate involves five universally conserved steps. First, pantothenate is phosphorylated by a pantothenate kinase (this complex, see also CPX-26668, CPX-26670, CPX-26671). In the second step, 4′-phosphopantothenate is conjugated with cysteine by phosphopantothenoylcysteine synthetase (see CPX-26667). The resulting intermediate is then converted to 4′-phosphopantetheine by phosphopantothenoylcysteine decarboxylase (see CPX-26563). The final two steps are catalyzed by phosphopantetheine adenylyltransferase (COASY, Q13057), which adenylates 4′-phosphopantetheine to form dephospho-CoA, followed by phosphorylation of dephospho-CoA by dephospho-CoA kinase (also COASY) to yield the final CoA product. Mutations in PANK2 is implicated in Pantothenate-kinase-associated neurodegeneration (PKAN), a rare genetic disease and a form of neurodegeneration with brain iron accumulation (NBIA).

Gene Ontology: mitochondrion (GO:0005739); pantothenate kinase activity (GO:0004594); coenzyme A biosynthetic process (GO:0015937)